# LfaR - Enterobacteriales

Organism: Enterobacteriales
Source: RegPrecise 3
Regulator type: Transcription factor
Regulation mode: repressor
Genomes: Yersinia pestis KIM (3 genes); Erwinia carotovora subsp. atroseptica SCRI1043 (3 genes); Klebsiella pneumoniae subsp. pneumoniae MGH 78578 (3 genes); Citrobacter koseri ATCC BAA-895 (3 genes); Serratia proteamaculans 568 (3 genes); Enterobacter sp. 638 (3 genes)
Most common sites: ATGAAAAAATTTTCAT, ATGAAAATTTTTTCAT, ATGAGAATTCTTTCAA, TTGAAAGAATTCTCAT, ATGACAAAGTTTTCAT, ATGAAAATGTTTTCAA

Regulated gene orthologs, most conserved first:
- lfaT (Hexuronate-like transporter): 6 of 6 genomes (y3232, ECA1967, KPN_00853, CKO_02296, Spro_3599, Ent638_1313)
- aguA (Predicted Alpha-glucuronidase (EC 3.2.1.139), glycoside hydrolase family 31): 6 of 6 genomes (y3233, ECA1968, KPN_00852, CKO_02297, Spro_3598, Ent638_1312)
- lfaR (Transcriptional regulator for sugar utilization, LacI family): 6 of 6 genomes (y3231, ECA1966, KPN_00854, CKO_02295, Spro_3600, Ent638_1314)

Biological process: Sugar utilization
Regulator family: LacI
